Reaction: diphosphate (MNXM11) + Deoxy-UMP (MNXM507655) = dUTP (MNXM452) + H2O (WATER)
Not balanced or not checked.

The same reaction in each source database:
- ModelSEED: H2O + dUTP = PPi + Deoxy-UMP

Names: Deoxyuridine Triphosphatase; JM_Cre_463; dUTP diphosphatase
EC numbers: 3.6.1.23 (dUTP diphosphatase)
Source identifiers: ModelSEED rxn34041
MetaNetX MNXR180522
